Reaction: ADP-glucose:1,4-alpha-D-glucan 4-alpha-D-glucosyltransferase
KEGG reaction R02421

[Equation]
ADP-glucose + Amylose <=> ADP + Amylose

[Compounds]
  ADP (C00008, C10H15N5O10P2)
  ADP-glucose (C00498, C16H25N5O15P2)
  Amylose (C00718, (C6H10O5)n)

[Substrate-product pairs]
  ADP / ADP-glucose (RC00005)

[Pathways]
  Starch and sucrose metabolism (map00500)
  Metabolic pathways (map01100)
  Biosynthesis of secondary metabolites (map01110)

[Modules]
  Trehalose biosynthesis, D-glucose-1P => trehalose (M00565)
  Glycogen biosynthesis, glucose-1P => glycogen/starch (M00854)

[Enzymes]
  starch synthase (glycosyl-transferring) (EC 2.4.1.21)
  NDP-glucose---starch glucosyltransferase (EC 2.4.1.242)

[Orthologs]
  starch synthase (glgA, K00703): Arabidopsis SS3, SS2, SS4, SS1; E. coli glgA
  granule-bound starch synthase (WAXY, K13679): Arabidopsis GBSS1
  glycogen synthase (glgA, K20812)

[Comment]
  Same as: R06049

[Cross-references]
  RHEA: 18192
